Pathway figure: The metabolism, analysis, and targeting of steroid hormones in breast and prostate cancer
Paper: The metabolism, analysis, and targeting of steroid hormones in breast and prostate cancer. Cameron P. Capper, et al. Horm Cancer. ;7(3):149-164. PMC4860032, F4

Caption: Shown in this figure are the pathways contributing to androgen synthesis that occur in the testes, adrenals, and prostate tumor itself in men with CRPC. Expression of CYP17A1 in all three tissues produces androgens, and further metabolism of these androgenic substrates results in the synthesis of the potent androgen receptor agonists, testosterone and DHT. Highlighted in purple is the backdoor pathway to DHT synthesis that bypasses testosterone as an intermediate. Independent studies have shown evidence to support this particular pathway being intact in CRPC.
